Organism: Pasteurella multocida (strain Pm70)

Sub-pathway: L-histidine from 5-phospho-alpha-D-ribose 1-diphosphate
Step 1 of 9: ATP phosphoribosyltransferase, gene hisG (PM1195), UniProt P57919, EC 2.4.2.17
  1-(5-phospho-beta-D-ribosyl)-ATP + diphosphate = 5-phospho-alpha-D-ribose 1-diphosphate + ATP [RHEA:18473]
  Cofactors: Mg(2+)
  Regulation: Feedback inhibited by histidine.
  Location: Cytoplasm
  Function: Catalyzes the condensation of ATP and 5-phosphoribose 1-diphosphate to form N'-(5'-phosphoribosyl)-ATP (PR-ATP). Has a crucial role in the pathway because the rate of histidine biosynthesis seems to be controlled primarily by regulation of HisG enzymatic activity (By similarity).
Step 2 of 9: Histidine biosynthesis bifunctional protein HisIE, gene hisI (PM1206), UniProt Q9CLL8, EC 3.5.4.19, 3.6.1.31
  1-(5-phospho-beta-D-ribosyl)-ATP + H2O = 1-(5-phospho-beta-D-ribosyl)-5'-AMP + diphosphate + H(+) [RHEA:22828]
  1-(5-phospho-beta-D-ribosyl)-5'-AMP + H2O = 1-(5-phospho-beta-D-ribosyl)-5-[(5-phospho-beta-D-ribosylamino)methylideneamino]imidazole-4-carboxamide [RHEA:20049]
  Location: Cytoplasm
Step 3 of 9: Histidine biosynthesis bifunctional protein HisIE, gene hisI (PM1206), UniProt Q9CLL8, EC 3.5.4.19, 3.6.1.31
  1-(5-phospho-beta-D-ribosyl)-ATP + H2O = 1-(5-phospho-beta-D-ribosyl)-5'-AMP + diphosphate + H(+) [RHEA:22828]
  1-(5-phospho-beta-D-ribosyl)-5'-AMP + H2O = 1-(5-phospho-beta-D-ribosyl)-5-[(5-phospho-beta-D-ribosylamino)methylideneamino]imidazole-4-carboxamide [RHEA:20049]
  Location: Cytoplasm
Step 4 of 9: 1-(5-phosphoribosyl)-5-[(5-phosphoribosylamino)methylideneamino] imidazole-4-carboxamide isomerase, gene hisA (PM1203), UniProt Q9CLM1, EC 5.3.1.16
  1-(5-phospho-beta-D-ribosyl)-5-[(5-phospho-beta-D-ribosylamino)methylideneamino]imidazole-4-carboxamide = 5-[(5-phospho-1-deoxy-D-ribulos-1-ylimino)methylamino]-1-(5-phospho-beta-D-ribosyl)imidazole-4-carboxamide [RHEA:15469]
  Location: Cytoplasm
Step 5 of 9: Imidazole glycerol phosphate synthase subunit HisF, gene hisF (PM1204), UniProt Q9CLM0, EC 4.3.2.10
  5-[(5-phospho-1-deoxy-D-ribulos-1-ylimino)methylamino]-1-(5-phospho-beta-D-ribosyl)imidazole-4-carboxamide + L-glutamine = D-erythro-1-(imidazol-4-yl)glycerol 3-phosphate + 5-amino-1-(5-phospho-beta-D-ribosyl)imidazole-4-carboxamide + L-glutamate + H(+) [RHEA:24793]
  Location: Cytoplasm
  Function: IGPS catalyzes the conversion of PRFAR and glutamine to IGP, AICAR and glutamate. The HisF subunit catalyzes the cyclization activity that produces IGP and AICAR from PRFAR using the ammonia provided by the HisH subunit (By similarity).
Step 5 of 9: Imidazole glycerol phosphate synthase subunit HisH, gene hisH (PM1202), UniProt P57921, EC 4.3.2.10, 3.5.1.2
  5-[(5-phospho-1-deoxy-D-ribulos-1-ylimino)methylamino]-1-(5-phospho-beta-D-ribosyl)imidazole-4-carboxamide + L-glutamine = D-erythro-1-(imidazol-4-yl)glycerol 3-phosphate + 5-amino-1-(5-phospho-beta-D-ribosyl)imidazole-4-carboxamide + L-glutamate + H(+) [RHEA:24793]
  L-glutamine + H2O = L-glutamate + NH4(+) [RHEA:15889]
  Location: Cytoplasm
  Function: IGPS catalyzes the conversion of PRFAR and glutamine to IGP, AICAR and glutamate. The HisH subunit catalyzes the hydrolysis of glutamine to glutamate and ammonia as part of the synthesis of IGP and AICAR. The resulting ammonia molecule is channeled to the active site of HisF (By similarity).
Step 6 of 9: Histidine biosynthesis bifunctional protein HisB, gene hisB (PM1200), UniProt P57920, EC 3.1.3.15, 4.2.1.19
  D-erythro-1-(imidazol-4-yl)glycerol 3-phosphate = 3-(imidazol-4-yl)-2-oxopropyl phosphate + H2O [RHEA:11040]
  L-histidinol phosphate + H2O = L-histidinol + phosphate [RHEA:14465]
  Cofactors: Mg(2+), Zn(2+)
  Location: Cytoplasm
  Evidence for the pathway: by sequence model
Step 7 of 9: Histidinol-phosphate aminotransferase 1, gene hisC1 (PM1199), UniProt Q9CLM3, EC 2.6.1.9
  L-histidinol phosphate + 2-oxoglutarate = 3-(imidazol-4-yl)-2-oxopropyl phosphate + L-glutamate [RHEA:23744]
  Cofactors: pyridoxal 5'-phosphate
Step 7 of 9: Histidinol-phosphate aminotransferase 2, gene hisC2 (PM0838), UniProt Q9CMI7, EC 2.6.1.9
  L-histidinol phosphate + 2-oxoglutarate = 3-(imidazol-4-yl)-2-oxopropyl phosphate + L-glutamate [RHEA:23744]
  Cofactors: pyridoxal 5'-phosphate
Step 8 of 9: Histidine biosynthesis bifunctional protein HisB, gene hisB (PM1200), UniProt P57920, EC 3.1.3.15, 4.2.1.19
  D-erythro-1-(imidazol-4-yl)glycerol 3-phosphate = 3-(imidazol-4-yl)-2-oxopropyl phosphate + H2O [RHEA:11040]
  L-histidinol phosphate + H2O = L-histidinol + phosphate [RHEA:14465]
  Cofactors: Mg(2+), Zn(2+)
  Location: Cytoplasm
  Evidence for the pathway: by sequence model
Step 9 of 9: Histidinol dehydrogenase, gene hisD (PM1198), UniProt Q9CLM4, EC 1.1.1.23
  L-histidinol + 2 NAD(+) + H2O = L-histidine + 2 NADH + 3 H(+) [RHEA:20641]
  Cofactors: Zn(2+)
  Function: Catalyzes the sequential NAD-dependent oxidations of L-histidinol to L-histidinaldehyde and then to L-histidine.
  Evidence for the pathway: by sequence model

Pathway: L-histidine biosynthesis (amino-acid biosynthesis) in Pasteurella multocida (strain Pm70).
